# TNFSF14-TNFRSF6B receptor-ligand complex
Organism: Homo sapiens
Complex Portal accession: CPX-9309
Also called: LIGHT-DCR3 complex; TNFSF14-TR6 complex; HVEML decoy receptor complex; TNFSF14 decoy receptor complex
Assembly: Heterohexamer

Decoy receptor complex known to promote anti-apoptotic pathways. Binding to TNFRSF6B (this complex) competitively inhibits TNFSF14's interaction with LTBR (CPX-9310) and TNFRSF14 (CPX-9223). TNFRSF6B circulating in plasma and found anchored in tissues regulates TNFSF14 bioavailability in tissue microenvironments, and TNFRSF6B binds and sequesters TNFSF14 with an affinity equal to that of TNFRSF14 and LTBR. Inflammatory signals during sepsis by elipthelial and innate immune T-cells induces TNFRSF6B secretion and decoy receptor complex formation.

Properties: TNF-family ligands are type II integral membrane proteins that form compact trimeric assemblies, in which each protomer adopts a beta sandwich “jelly-roll” structure. TNF-family receptors are type I membrane proteins containing one to six cysteine-rich domains, which bind to the interprotomer interface formed between adjacent TNF ligand monomers.

Gene Ontology: negative regulation of apoptotic process (GO:0043066); extracellular space (GO:0005615); membrane (GO:0016020); negative regulation of inflammatory response (GO:0050728); decoy receptor complex (GO:0140368); receptor decoy activity (GO:0140319)

Components:
TNFSF14 (Tumor necrosis factor ligand superfamily member 14, UniProt O43557), 3 copies
TNFRSF6B (Tumor necrosis factor receptor superfamily member 6B, UniProt O95407), 3 copies

PDB structures: 4EN0, 4J6G
Evidence: physical interaction evidence used in manual assertion (ECO:0000353); intact:EBI-15910671
References: PMID 25087510, PMID 35604387, PMID 18613837, PMID 20592286